Carbinoxamine Drug Metabolism Action Pathway (SMP0143191, PW144859)

Organism: Homo sapiens
Category: Drug Action

Compounds and other labels in the diagram
Carbinoxamine